Cell Survival and Cell Death at the Intersection of Autophagy and Apoptosis: Implications for Current and Future Cancer Therapeutics
Cell Survival and Cell Death at the Intersection of Autophagy and Apoptosis: Implications for Current and Future Cancer Therapeutics. Nicole Bata, et al. ACS Pharmacol Transl Sci. 2021 Dec 10;4(6):1728-1746. PMC8669714, F2

Autophagy pathway and crosstalk between autophagy and apoptosis. (a) Components of the autophagy pathway are illustrated. The pathway is initiated by the ULK1/2 complex (red), which consists of ULK1 or ULK2, Atg13, FIP200, and Atg101. AMPK positively and mTORC1 negatively regulates the ULK1/2 complex. The Vps34-beclin1 complex (green) consists of Vps34, beclin1, p150, Atg14, and PI3K-III. The Vps34-beclin1 complex regulates the formation of the isolation membrane. Expansion of the phagophore is modulated by two ubiquitin-like frameworks: the Atg12 system (purple), Atg12, Atg7, Atg5, Atg10, and Atg15, and the Atg8 system (yellow), LC3, Atg4, Atg5, and Atg7. Atg2 (cyan) functions in autophagosome formation. At later stages, the autophagosome fuses with the lysosome to form the autolysosome. Here components are degraded and released back into the cell. (b) Mitophagy regulates mitochondria outer membrane permeabilization (MOMP). Mitophagy removes damaged or unwanted mitochondria, which increases the threshold for MOMP and cyto c release. Cytosolic cytochrome c activates apoptosis and can inhibit mitophagy by activating caspase-8. (c) Formation of intracellular death-induced signaling complexes at the autophagosome membranes modulates in crosstalk between autophagy and apoptosis. Atg5-Atg12-Atg16L bound to the autophagosomal membrane forms a complex with FADD and caspase-8 to induce apoptosis. Similarly, LC3-II and p62 can bind caspase-8 and initial programmed cell death.

Automatic matches of the figure's words to Homo sapiens gene names (unchecked): ATG14, ATG12, ATG7, ATG5, ULK1, ATG10, ATG13, ATG101, MTOR
